Complement Pathway: New Insights into Immunometabolic Signaling in Diabetic Kidney Disease
The Complement Pathway: New Insights into Immunometabolic Signaling in Diabetic Kidney Disease. Sih Min Tan, et al. Antioxid Redox Signal.  October 2022;37(10-12):781-801. PMC9587781, F3

NLRP3 inflammasome signaling via complement. Activation of the NLRP3 inflammasome requires a priming signal and an assembly signal. Signal 1: The priming signal is induced by PAMP/DAMP recognition by pattern recognition receptors (e.g., TLRs) and pro-inflammatory cytokines (TNF-α) and promotes nuclear translocation of NF-κB, with subsequent NLRP3 and IL-1B gene transcription. Signal 2 promotes the assembly of NLRP3, ASC, and caspase-1 complexes to form an active NLRP3 inflammasome, where active caspase-1 processes proIL-1β/proIL-18 into mature IL-1β/IL-18. Complement components C1q and C5aR1 potentiate Signal 1. C5aR1 act as a priming signal to sustain inflammasome activation during the uptake of DAMPs, using a mechanism that involves lysosomal damage and release of cathepsin B. Direct activation of C5aR1 promotes Signal 2 for NLRP3 inflammasome activation via changes to mitochondrial metabolism and ROS production. C3aR is believed to regulate ATP efflux via P2X7 engagement, and sublytic MAC formation enhances intracellular Ca2+. Figure adapted from Arbore and Kemper (). ASC, apoptosis-associated speck-like protein containing a caspase recruitment domain; ATP, adenosine triphosphate; DAMPs, danger-associated molecular patterns; NF-κB, nuclear factor kappa B; NLRP3, NOD-, leucine-rich repeats- and pyrin domain-containing 3; PAMP, pathogen-associated molecular pattern; TLRs, toll like receptor. Color images are available online.

Possible Homo sapiens genes, matched automatically to the figure's text: IL1B, NLRP3, UNG
